Text mining of the figure suggests these Homo sapiens genes: LDLR, LDHA, HK2, HK1, FASN, HMGCR, RPE, RPIA, SOAT1, ME1, GFPT1, ACLY, MDH1, TP53, KRAS, SLC7A5, SLC43A1

Caption: Metabolic reprogramming in pancreatic cancer cells. KRAS activation and mutant TP53 enhance glucose metabolism to provide biosynthetic precursors for anabolic pathways, including the non-oxidative arm of the pentose phosphate pathway (PPP) and the hexosamine biosynthesis pathway (HBP). KRAS activation reprograms glutamine metabolism to sustain cellular redox homeostasis by increasing the NADPH/NADP+ ratio and recycling glutathione (GSH) via reduction of oxidized GSH. The BCAT2-mediated BCAA catabolism driven by KRAS plays a critical role during pancreatic cancer development. Enhanced nutrient salvaging, via the induction of macropinocytosis and autophagy, provides energy and regenerative nutrients, including glucose, amino acids, lipids, and nucleosides
Paper: The molecular biology of pancreatic adenocarcinoma: translational challenges and clinical perspectives. Shun Wang, et al. Signal Transduct Target Ther. 2021;6:249. PMC8255319, F2
Pathway figure: Molecular biology of pancreatic adenocarcinoma: translational challenges and clinical perspectives
